RXFP1 (relaxin/insulin-like family peptide receptor 1)
Signalling relations curated in SPIKE. Organism: Homo sapiens.

Member of: Rhodopsin-delta (family)